# phenyl acetate acetylhydrolase
KEGG reaction R01241

Equation
Phenol + Acetate <=> Phenyl acetate + H2O

Compounds
  H2O (C00001, H2O)
  Acetate (C00033, C2H4O2)
  Phenol (C00146, C6H6O)
  Phenyl acetate (C00548, C8H8O2)

Substrate-product pairs
  Acetate / Phenyl acetate (RC00475)
  Phenol / Phenyl acetate (RC00476)

Enzymes
  arylesterase (EC 3.1.1.2)
